MNXR171674: reaction in the MetaNetX namespace

Reaction: D-galactosamine + an alpha-L-fucosyl-(1->2)-beta-D-galactosyl derivative = an alpha-D-galactosaminyl-(1->3)-[alpha-L-fucosyl-(1->2)]-beta-D-galactosyl derivative + H2O
Not balanced or not checked.
Compounds:
- D-galactosamine (MNXM1105683; chebi:144817), C6H14NO5, charge 1, SMILES [NH3+][C@H]1C(O)O[C@H](CO)[C@H](O)[C@@H]1O
- an alpha-L-fucosyl-(1->2)-beta-D-galactosyl derivative (MNXM732225; chebi:140327), C12H21O10*, charge 0, SMILES [*]O[C@@H]1O[C@H](CO)[C@H](O)[C@H](O)[C@H]1O[C@@H]1O[C@@H](C)[C@@H](O)[C@@H](O)[C@@H]1O
- an alpha-D-galactosaminyl-(1->3)-[alpha-L-fucosyl-(1->2)]-beta-D-galactosyl derivative (MNXM743375; chebi:144802), C18H33NO14*, charge 1, SMILES [*]O[C@@H]1O[C@H](CO)[C@H](O)[C@H](O[C@H]2O[C@H](CO)[C@H](O)[C@H](O)[C@H]2[NH3+])[C@H]1O[C@@H]1O[C@@H](C)[C@@H](O)[C@@H](O)[C@@H]1O
- H2O (WATER; mnx:WATER), H2O, charge 0, SMILES [H]O[H]

The same reaction in each source database:
- Rhea 61568: an alpha-D-galactosaminyl-(1->3)-[alpha-L-fucosyl-(1->2)]-beta-D-galactosyl derivative + H2O = D-galactosamine + an alpha-L-fucosyl-(1->2)-beta-D-galactosyl derivative
